Adenosine Triphosphate
Danio rerio, Comparative Toxicogenomics Database, MeSH D000255

Adenosine Triphosphate binds to protein:
- abcc1 (PMID 32470611)

Adenosine Triphosphate results in decreased activity of protein:
- cat (PMID 23872137)

Interactions in context:
- Adenosine Triphosphate inhibits the reaction [Arsenic results in decreased expression of ABCC1 mRNA] (PMID 32470611)
- Arsenic promotes the reaction [Adenosine Triphosphate binds to ABCC1 protein] (PMID 32470611)
- Buthionine Sulfoximine promotes the reaction [Arsenic promotes the reaction [Adenosine Triphosphate binds to ABCC1 protein]] (PMID 32470611)
- Adenosine Triphosphate inhibits the reaction [Pentachlorophenol results in increased expression of BMP7A mRNA] (PMID 24642059)
- [Adenosine Triphosphate co-treated with Mercuric Chloride] results in decreased activity of CAT protein (PMID 23872137)
- Adenosine Triphosphate inhibits the reaction [Pentachlorophenol results in increased expression of CDC25B mRNA] (PMID 24642059)
- Adenosine Triphosphate inhibits the reaction [Pentachlorophenol results in increased expression of EGLN3 mRNA] (PMID 24642059)
- Adenosine Triphosphate inhibits the reaction [Pentachlorophenol results in increased expression of ENO1A mRNA] (PMID 24642059)
- Adenosine Triphosphate inhibits the reaction [Pentachlorophenol results in increased expression of GAPDHS mRNA] (PMID 24642059)
- Adenosine Triphosphate inhibits the reaction [Pentachlorophenol results in increased expression of LDHA mRNA] (PMID 24642059)
- Adenosine Triphosphate inhibits the reaction [Pentachlorophenol results in increased expression of PFKFB3 mRNA] (PMID 24642059)
- Adenosine Triphosphate inhibits the reaction [Pentachlorophenol results in increased expression of PLOD1A mRNA] (PMID 24642059)

Effects on cell and tissue processes:
- CYP1A protein inhibits the reaction [[Benzo(a)pyrene affects ATP biosynthetic process] which results in decreased abundance of Adenosine Triphosphate], in Body Regions (PMID 32360973)
- [Glyphosate affects ATP metabolic process] which results in decreased abundance of Adenosine Triphosphate, in Embryo, Nonmammalian, Heart (PMID 36030873)
- [Prometryne affects ATP metabolic process] which results in decreased abundance of Adenosine Triphosphate, in Embryo, Nonmammalian (PMID 36272374)
- [pyrachlostrobin affects ATP metabolic process] which results in decreased abundance of Adenosine Triphosphate, in Mitochondria (PMID 33548355)
- [trifloxystrobin affects ATP metabolic process] which results in decreased abundance of Adenosine Triphosphate, in Mitochondria (PMID 33548355)
- Adenosine Triphosphate inhibits the reaction [Pentachlorophenol results in decreased epiboly], in Embryonic Structures (PMID 24642059)
- Adenosine Triphosphate promotes the reaction [[Arsenic affects glutathione metabolic process] which results in increased abundance of Glutathione], in Hepatocytes, Cells, Cultured, Intracellular Space (PMID 32470611)
- Adenosine Triphosphate promotes the reaction [Mercuric Chloride results in increased lipid catabolic process] (PMID 23872137)
- Adenosine Triphosphate results in increased lipid catabolic process (PMID 23872137)
- Mercuric Chloride promotes the reaction [Adenosine Triphosphate results in increased lipid catabolic process] (PMID 23872137)
